Propyzamide: biotransformation pathway (enviPath, EAWAG-SOIL)

Under aerobic conditions, propyzamide was relatively slow degraded with a half-life between 20 to 200 days. The mineralization of propyzamide varied from moderately to large, depending on soil and study. The degradation of propyzamide formed the major products RH-24644 and RH-24580. Both major metabolites degraded moderate with a half-life between 10 and 110 days. The only identified metabolites, beside the two major, was RH-20839.